Example of pathway segments corresponding to FALZ identified from breast cancer data (Figure drawn with Cytoscape)
An Efficient Method to Identify Conditionally Activated Transcription Factors and their Corresponding Signal Transduction Pathway Segments. Haiyan Hu. Bioinform Biol Insights. 2009;3:179-187. PMC2808176, F1

Text mining of the figure suggests these Homo sapiens genes: FBP1, MRFAP1L1, ERBB3, TES, EVL, TSNAX, IL6ST, XPA, CCNH, LRP2, PLAT, BCL2, ESR1, MYO10, GLUL, MUC1, TAF9, RNF14, NRIP1, XBP1, JUP, IKBKB, MYB, YBX1, IRS1
Text mining of the figure suggests these Mus musculus genes: Fbp1, Erbb3, Tes, Evl, Tsnax, Il6st, Xpa, Ccnh, Lrp2, Plat, Bcl2, Esr1, Myo10, Glul, Muc1, Taf9, Rnf14, Nrip1, Xbp1, Jup, Ikbkb, Myb, Ybx1, Irs1
